Azacitidine
Mus musculus, Comparative Toxicogenomics Database, MeSH D001374

Azacitidine results in increased expression of mRNA:
- Bmp15, Casp3, Casp8, Casp9, Gdf9 (PMID 23395740)
- Myf5, Myod1, Myog (PMID 18938140)
- Dlx5, Sp7 (PMID 17085970)
- Bax (PMID 32278510)
- Bdnf (PMID 18184782)
- Chat (PMID 19151599)
- Pparg (PMID 19589179)

Azacitidine affects the methylation of promoter:
- Pcdha1, Pcdha10, Pcdha11, Pcdha12, Pcdha2, Pcdha3, Pcdha4, Pcdha5, Pcdha6, Pcdha7, Pcdha8, Pcdha9 (PMID 18204046)

Azacitidine affects the expression of mRNA:
- Adrb1, Adrb2, Chrm1, Chrm2 (PMID 19002953)
- Hsd3b1, Mfge8, Sox9 (PMID 18033690)

Azacitidine results in decreased expression of mRNA:
- Dnmt1, Dnmt3a, Dnmt3b (PMID 39331569)
- Bcl2, Hmgb1 (PMID 32278510)
- Col9a3, Sox8 (PMID 18033690)

Azacitidine results in decreased methylation of promoter:
- App, Psen1 (PMID 19635394)
- Aqp5 (PMID 17198683)
- Bdnf (PMID 18184782)
- Ogg1 (PMID 22064374)
- Pparg (PMID 19589179)

Azacitidine results in increased expression of:
- Mef2a, Mef2d (PMID 12094073)
- Nppa, Nppb (PMID 15005238)

Azacitidine results in increased susceptibility to protein:
- Fasl, Tnf, Tnfsf10 (PMID 18829727)

Azacitidine results in increased expression of protein:
- Aqp5 (PMID 17198683)
- Chat (PMID 19151599)

Azacitidine results in decreased expression of protein:
- Bcl2 (PMID 32278510)
- Ogg1 (PMID 22064374)

Azacitidine affects the expression of protein:
- Mef2a, Mef2d (PMID 19002953)

Azacitidine results in decreased methylation of gene:
- Grin2b (PMID 18618247)

Azacitidine affects the localization of protein:
- Lama1 (PMID 18033690)

Azacitidine results in increased cleavage of protein:
- Parp1 (PMID 32278510)

Interactions in context:
- [Azacitidine co-treated with Butyrates] inhibits the reaction [Chromium inhibits the reaction [Benzo(a)pyrene promotes the reaction [AHR protein binds to CYP1A1 promoter]]] (PMID 17682057)
- Azacitidine inhibits the reaction [Chromium inhibits the reaction [Benzo(a)pyrene promotes the reaction [AHR protein binds to CYP1A1 promoter]]] (PMID 17682057)
- [Azacitidine co-treated with Butyrates] inhibits the reaction [Chromium inhibits the reaction [Benzo(a)pyrene results in increased expression of ALDH3A1 mRNA]] (PMID 17682057)
- Azacitidine inhibits the reaction [Chromium inhibits the reaction [Benzo(a)pyrene results in increased expression of ALDH3A1 mRNA]] (PMID 17682057)
- Azacitidine results in increased expression of and results in increased cleavage of APP protein (PMID 19635394)
- Betaine inhibits the reaction [Azacitidine results in decreased methylation of APP promoter] (PMID 19635394)
- Betaine inhibits the reaction [Azacitidine results in increased expression of and results in increased cleavage of APP protein] (PMID 19635394)
- Azacitidine promotes the reaction [SP1 protein binds to AQP5 promoter] (PMID 17198683)
- [Azacitidine results in decreased methylation of AQP5 promoter] which results in increased expression of AQP5 mRNA (PMID 17198683, 17198683)
- Bleomycin inhibits the reaction [Azacitidine results in increased expression of BAX mRNA] (PMID 32278510)
- Bleomycin inhibits the reaction [Azacitidine results in decreased expression of BCL2 mRNA] (PMID 32278510)
- Bleomycin inhibits the reaction [Azacitidine results in decreased expression of BCL2 protein] (PMID 32278510)
- Tetrodotoxin inhibits the reaction [Azacitidine results in decreased methylation of BDNF promoter] (PMID 18184782)
- Tetrodotoxin inhibits the reaction [Azacitidine results in increased expression of BDNF mRNA] (PMID 18184782)
- Azacitidine inhibits the reaction [Particulate Matter results in increased methylation of CDKN2A promoter] (PMID 22355787)
- [Azacitidine co-treated with Butyrates] inhibits the reaction [Chromium inhibits the reaction [Benzo(a)pyrene results in increased expression of CYP1A1 mRNA]] (PMID 17682057)
- Azacitidine inhibits the reaction [Chromium inhibits the reaction [Benzo(a)pyrene results in increased expression of CYP1A1 mRNA]] (PMID 17682057)
- Azacitidine inhibits the reaction [butylbenzyl phthalate results in decreased expression of FANCA mRNA] (PMID 28392331)
- [Azacitidine co-treated with TGFB1 protein] results in increased expression of FOXP3 protein (PMID 18493985)
- [Azacitidine results in decreased methylation of FOXP3 gene] which results in increased expression of FOXP3 protein (PMID 18493985, 18493985)
- Azacitidine inhibits the reaction [Tretinoin results in increased expression of H2-K1 protein] (PMID 6197180)
- Azacitidine results in decreased expression of and results in increased secretion of HMGB1 protein (PMID 32278510)
- Bleomycin inhibits the reaction [Azacitidine results in decreased expression of and results in increased secretion of HMGB1 protein] (PMID 32278510)
- Bleomycin inhibits the reaction [Azacitidine results in decreased expression of HMGB1 mRNA] (PMID 32278510)
- Azacitidine inhibits the reaction [[Ovalbumin co-treated with butylbenzyl phthalate] results in increased expression of IL13 protein] (PMID 28392331)
- Azacitidine inhibits the reaction [[Ovalbumin co-treated with butylbenzyl phthalate] results in increased expression of IL4 protein] (PMID 28392331)
- Azacitidine inhibits the reaction [[Ovalbumin co-treated with butylbenzyl phthalate] results in increased expression of IL5 protein] (PMID 28392331)
- [Azacitidine co-treated with Butyrates] inhibits the reaction [Chromium inhibits the reaction [Benzo(a)pyrene results in increased expression of NQO1 mRNA]] (PMID 17682057)
- Azacitidine inhibits the reaction [Chromium inhibits the reaction [Benzo(a)pyrene results in increased expression of NQO1 mRNA]] (PMID 17682057)
- Bleomycin inhibits the reaction [Azacitidine results in increased cleavage of PARP1 protein] (PMID 32278510)
- Betaine inhibits the reaction [Azacitidine results in decreased methylation of PSEN1 promoter] (PMID 19635394)
- Azacitidine inhibits the reaction [butylbenzyl phthalate results in decreased expression of ZFPM1 mRNA] (PMID 28392331)

Effects on cell and tissue processes:
- Azacitidine results in increased adipose tissue development, in Cell Line (PMID 3891103)
- Azacitidine results in increased apoptotic DNA fragmentation, in Thymocytes, Cells, Cultured (PMID 1282508, 7686540)
- Cycloheximide inhibits the reaction [Azacitidine results in increased apoptotic DNA fragmentation], in Thymocytes, Cells, Cultured (PMID 7686540)
- Cytidine inhibits the reaction [Azacitidine results in increased apoptotic DNA fragmentation], in Thymocytes, Cells, Cultured (PMID 1282508, 7686540)
- Dactinomycin inhibits the reaction [Azacitidine results in increased apoptotic DNA fragmentation], in Thymocytes, Cells, Cultured (PMID 7686540)
- Azacitidine promotes the reaction [FASLG protein results in increased apoptotic process], in Hepatocytes, Cells, Cultured (PMID 18829727)
- Azacitidine promotes the reaction [TNF protein results in increased apoptotic process], in Hepatocytes, Cells, Cultured (PMID 18829727)
- Azacitidine promotes the reaction [TNFSF10 protein results in increased apoptotic process], in Hepatocytes, Cells, Cultured (PMID 18829727)
- Azacitidine results in increased apoptotic process, in Thymocytes, Cells, Cultured (PMID 1282508, 7686540)
- Azacitidine results in increased apoptotic process, in Hematopoietic Stem Cells (PMID 32278510)
- Bleomycin inhibits the reaction [Azacitidine results in increased apoptotic process], in Hematopoietic Stem Cells (PMID 32278510)
- Cycloheximide inhibits the reaction [Azacitidine results in increased apoptotic process], in Thymocytes, Cells, Cultured (PMID 1282508, 7686540)
- Dactinomycin inhibits the reaction [Azacitidine results in increased apoptotic process], in Thymocytes, Cells, Cultured (PMID 1282508, 7686540)
- Azacitidine results in decreased cell cycle, in NIH 3T3 Cells (PMID 7679929)
- Azacitidine results in decreased cell differentiation, in Sertoli Cells (PMID 18033690)
- Azacitidine results in decreased cell population proliferation, in NIH 3T3 Cells (PMID 7679929)
- Azacitidine results in decreased cellular metabolic process, in Hematopoietic Stem Cells (PMID 32278510)
- [Bleomycin co-treated with Azacitidine] results in decreased cellular metabolic process, in Hematopoietic Stem Cells (PMID 32278510)
- Bleomycin inhibits the reaction [Azacitidine results in decreased cellular metabolic process], in Hematopoietic Stem Cells (PMID 32278510)
- Azacitidine inhibits the reaction [[Tretinoin results in increased expression of H2-K1 protein] which results in increased DNA methylation], in Testis, Cell Line, Tumor (PMID 6197180)
- Azacitidine results in decreased DNA methylation, in Breast, Tumor Cells, Cultured (PMID 6159882)
- Azacitidine results in decreased DNA methylation, in Intestines (PMID 18033690)
- Azacitidine inhibits the reaction [[Ovalbumin co-treated with butylbenzyl phthalate] results in increased eosinophil migration], in Lung (PMID 28392331)
- Azacitidine inhibits the reaction [[[Ovalbumin co-treated with butylbenzyl phthalate] results in increased inflammatory response] which results in increased eosinophil migration], in Lung (PMID 28392331)
- Azacitidine results in decreased histone H3-K9 acetylation, in Hematopoietic Stem Cells (PMID 32278510)
- Bleomycin inhibits the reaction [Azacitidine results in decreased histone H3-K9 acetylation], in Hematopoietic Stem Cells (PMID 32278510)
- Azacitidine inhibits the reaction [[Ovalbumin co-treated with butylbenzyl phthalate] results in increased inflammatory response], in Lung (PMID 28392331)
- Azacitidine results in decreased lymphoid progenitor cell differentiation, in Lymphoid Progenitor Cells (PMID 39331569)
- Azacitidine affects mitotic cell cycle process, in Hematopoietic Stem Cells (PMID 32278510)
- [Azacitidine affects mitotic cell cycle process] which affects mitotic G1 phase, in Hematopoietic Stem Cells (PMID 32278510)
- Bleomycin affects the reaction [[Azacitidine affects mitotic cell cycle process] which affects mitotic G1 phase], in Hematopoietic Stem Cells (PMID 32278510)
- Azacitidine results in increased necrotic cell death, in Hematopoietic Stem Cells (PMID 32278510)
- Bleomycin inhibits the reaction [Azacitidine results in increased necrotic cell death], in Hematopoietic Stem Cells (PMID 32278510)
- Azacitidine inhibits the reaction [Oxygen deficiency results in increased negative regulation of ATP biosynthetic process], in Myocytes, Cardiac, Cell Line (PMID 28942281)
- Azacitidine results in increased negative regulation of cell population proliferation, in T-Lymphocytes, Cells, Cultured (PMID 29200404)
- Azacitidine results in increased positive regulation of DNA demethylation, in Neural Stem Cells, Cell Line, Tumor (PMID 33536392)
- [Azacitidine results in increased positive regulation of DNA demethylation] which results in decreased methylation of A promoter, in Neural Stem Cells, Cell Line, Tumor (PMID 33536392)
- Azacitidine results in decreased positive regulation of mitochondrial membrane potential, in Myocytes, Cardiac, Cell Line (PMID 28942281)
- TRP53 gene mutant form inhibits the reaction [Azacitidine results in increased positive regulation of neuron apoptotic process], in Brain (PMID 16427046)
- Azacitidine inhibits the reaction [Vitamin A results in increased positive regulation of retinoic acid receptor signaling pathway], in Embryo, Mammalian, Fibroblasts, Cell Line (PMID 26820057)
- Azacitidine affects reactive oxygen species metabolic process, in Hematopoietic Stem Cells (PMID 32278510)
- [Azacitidine affects reactive oxygen species metabolic process] which results in increased abundance of Superoxides, in Hematopoietic Stem Cells (PMID 32278510)
- [Azacitidine affects reactive oxygen species metabolic process] which results in increased superoxide anion generation, in Hematopoietic Stem Cells (PMID 32278510)
- [[Azacitidine affects reactive oxygen species metabolic process] which results in increased superoxide anion generation] which results in increased abundance of Superoxides, in Hematopoietic Stem Cells (PMID 32278510)
- Bleomycin inhibits the reaction [[Azacitidine affects reactive oxygen species metabolic process] which results in increased abundance of Superoxides], in Hematopoietic Stem Cells (PMID 32278510)
- Bleomycin inhibits the reaction [[[Azacitidine affects reactive oxygen species metabolic process] which results in increased superoxide anion generation] which results in increased abundance of Superoxides], in Hematopoietic Stem Cells (PMID 32278510)
- Azacitidine results in increased superoxide anion generation, in Hematopoietic Stem Cells (PMID 32278510)
